IMP biosynthesis via de novo pathway in Streptococcus pyogenes serotype M6 (strain ATCC BAA-946 / MGAS10394)

Class: Purine metabolism

Sub-pathway: 5-amino-1-(5-phospho-D-ribosyl)imidazole from N(2)-formyl-N(1)-(5-phospho-D-ribosyl)glycinamide
Step 2 of 2: Phosphoribosylformylglycinamidine cyclo-ligase, gene purM (M6_Spy0074), UniProt Q5XEF4, EC 6.3.3.1
  2-formamido-N(1)-(5-O-phospho-beta-D-ribosyl)acetamidine + ATP = 5-amino-1-(5-phospho-beta-D-ribosyl)imidazole + ADP + phosphate + H(+) [RHEA:23032]
  Location: Cytoplasm
  Evidence for the pathway: by sequence model

Sub-pathway: 5-amino-1-(5-phospho-D-ribosyl)imidazole-4-carboxamide from 5-amino-1-(5-phospho-D-ribosyl)imidazole-4-carboxylate
Step 1 of 2: Phosphoribosylaminoimidazole-succinocarboxamide synthase, gene purC (M6_Spy0071), UniProt Q5XEF7, EC 6.3.2.6
  5-amino-1-(5-phospho-D-ribosyl)imidazole-4-carboxylate + L-aspartate + ATP = (2S)-2-[5-amino-1-(5-phospho-beta-D-ribosyl)imidazole-4-carboxamido]succinate + ADP + phosphate + 2 H(+) [RHEA:22628]
  Evidence for the pathway: by sequence model

Sub-pathway: 5-formamido-1-(5-phospho-D-ribosyl)imidazole-4-carboxamide from 5-amino-1-(5-phospho-D-ribosyl)imidazole-4-carboxamide (10-formyl THF route)
Step 1 of 1: Bifunctional purine biosynthesis protein PurH, gene purH (M6_Spy0076), UniProt Q5XEF2, EC 2.1.2.3, 3.5.4.10
  (6R)-10-formyltetrahydrofolate + 5-amino-1-(5-phospho-beta-D-ribosyl)imidazole-4-carboxamide = 5-formamido-1-(5-phospho-D-ribosyl)imidazole-4-carboxamide + (6S)-5,6,7,8-tetrahydrofolate [RHEA:22192]
  IMP + H2O = 5-formamido-1-(5-phospho-D-ribosyl)imidazole-4-carboxamide [RHEA:18445]
  Evidence for the pathway: by sequence model

Sub-pathway: IMP from 5-formamido-1-(5-phospho-D-ribosyl)imidazole-4-carboxamide
Step 1 of 1: Bifunctional purine biosynthesis protein PurH, gene purH (M6_Spy0076), UniProt Q5XEF2, EC 2.1.2.3, 3.5.4.10
  (6R)-10-formyltetrahydrofolate + 5-amino-1-(5-phospho-beta-D-ribosyl)imidazole-4-carboxamide = 5-formamido-1-(5-phospho-D-ribosyl)imidazole-4-carboxamide + (6S)-5,6,7,8-tetrahydrofolate [RHEA:22192]
  IMP + H2O = 5-formamido-1-(5-phospho-D-ribosyl)imidazole-4-carboxamide [RHEA:18445]
  Evidence for the pathway: by sequence model

Sub-pathway: N(1)-(5-phospho-D-ribosyl)glycinamide from 5-phospho-alpha-D-ribose 1-diphosphate
Step 2 of 2: Phosphoribosylamine--glycine ligase, gene purD (M6_Spy0078), UniProt Q5XEF0, EC 6.3.4.13
  5-phospho-beta-D-ribosylamine + glycine + ATP = N(1)-(5-phospho-beta-D-ribosyl)glycinamide + ADP + phosphate + H(+) [RHEA:17453]
  Cofactors: Mg(2+), Mn(2+)
  Evidence for the pathway: by sequence model
